Soyasapogenol A
KEGG compound C17419

Properties:
- Formula: C30H50O4
- Exact mass: 474.3709
- Mol weight: 474.71

Cross-references:
- CAS: 508-01-0
- PubChem: 96023769
- NIKKAJI: J12.223H
